Organism: Halalkalibacterium halodurans (strain ATCC BAA-125 / DSM 18197 / FERM 7344 / JCM 9153 / C-125) (Bacillus halodurans)

Sub-pathway: allantoate from (S)-allantoin
Step 1 of 1: Allantoinase, gene allB (BH2309), UniProt Q9KAH8, EC 3.5.2.5
  (S)-allantoin + H2O = allantoate + H(+) [RHEA:17029]
  Cofactors: Zn(2+)
  Function: Catalyzes the conversion of allantoin (5-ureidohydantoin) to allantoic acid by hydrolytic cleavage of the five-member hydantoin ring.
  Evidence for the pathway: by sequence model

Pathway: (S)-allantoin degradation (nitrogen metabolism) in Halalkalibacterium halodurans (strain ATCC BAA-125 / DSM 18197 / FERM 7344 / JCM 9153 / C-125) (Bacillus halodurans).
